Relations of Homo sapiens KRR1P1 in Comparative Toxicogenomics Database, through Pathway Commons

KRR1P1 is affected by aristolochic acid A [PMID 33212167].